zgc:113263 (ZFIN:ZDB-GENE-050306-34)
Organism: Danio rerio
Type: Gene Ontology causal activity model

Annotated activities:
- zgc:113263 has protein binding; input acd [physical interaction: PMID 21311760]